MNXR181500: alcohol dehydrogenase [NAD(P)+]

Reaction: hotrienol (MNXM56668) + NADP(+) (MNXM5) = (S)-(-)-citronellal (MNXM6560) + NADPH (MNXM738702)
Not balanced or not checked.
Compounds:
- hotrienol (MNXM56668; chebi:177384), C10H16O, charge 0, SMILES C=CC(C)(O)C/C=C/C(=C)C
- NADP(+) (MNXM5; chebi:58349), C21H25N7O17P3, charge -3, SMILES NC(=O)C1=CC=C[N+]([C@@H]2O[C@H](COP(=O)([O-])OP(=O)([O-])OC[C@H]3O[C@@H](N4C=NC5=C4N=CN=C5N)[C@H](OP(=O)([O-])[O-])[C@@H]3O)[C@@H](O)[C@H]2O)=C1
- (S)-(-)-citronellal (MNXM6560; chebi:368), C10H18O, charge 0, SMILES CC(C)=CCC[C@H](C)CC=O
- NADPH (MNXM738702; chebi:57783), C21H26N7O17P3, charge -4, SMILES NC(=O)C1=CN([C@@H]2O[C@H](COP(=O)([O-])OP(=O)([O-])OC[C@H]3O[C@@H](N4C=NC5=C4N=CN=C5N)[C@H](OP(=O)([O-])[O-])[C@@H]3O)[C@@H](O)[C@H]2O)C=CC1
EC numbers: 1.1.1.71 (alcohol dehydrogenase [NAD(P)(+)])

The same reaction in each source database:
- ModelSEED rxn36174 (alcohol dehydrogenase [NAD(P)+]; ALCOHOL-DEHYDROGENASE-NADP+-RXN.c.metaexp.CPD-7983_CPD-7986_NADP_NADPH; alcohol dehydrogenase [NAD(P)]; alcohol:NAD(P)+ oxidoreductase; aldehyde reductase (NADPH/NADH); retinal reductase): NADP + 3 H+ + hotrienol = NADPH + (S)-(-)-Citronellal
